ptprjb.1 (ZFIN:ZDB-GENE-090304-1)
Organism: Danio rerio
Type: Gene Ontology causal activity model

Annotated activities:
- ptprjb.1 acts causally upstream of or within artery morphogenesis [mutant phenotype: PMID 18835554]